Complex: LMAN1-MCFD2 complex
Organism: Mammalia
Source: CORUM 5.0

Subunits:
1. LMAN1
2. MCFD2